3-Ketolactose (cpd03199) in ModelSEED biochemistry

formula C12H20O11, charge 0, mass 340.0; SMILES O=C1[C@@H](O)[C@H](O[C@H]2[C@H](O)[C@@H](O)C(O)O[C@@H]2CO)O[C@H](CO)[C@@H]1O; InChIKey HKKHTABTHSUDBP-ILXILVFVSA-N

Synonyms: 3'-dehydro-beta-D-galactosyl-beta-D-glucopyranoside; 3'-dehydrolactose; 3'-ketolactose; 3-dehydro-beta-D-galactosyl-beta-D-glucopyranoside

KEGG C05403, G10531; MetaCyc 3-KETOLACTOSE

Formed in:
- FAD + LACT <=> FADH2 + 3-Ketolactose (rxn01229, EC 1.1.99.13)
- LACT + A <=> 3-Ketolactose + AH2 (rxn14171, EC 1.1.99.13)
- beta-Lactose + A <=> 3-Ketolactose + AH2 (rxn15232, EC 1.1.99.13)
- LACT + Acceptor <=> 3-Ketolactose + Donor-H2 (rxn20021, EC 1.1.99.13)
- LACT + 2 Cytochromes-C-Oxidized <=> 2 H+ + 3-Ketolactose + 2 Cytochromes-C-Reduced (rxn60723)
Consumed in:
- H2O + 3-Ketolactose <=> beta-D-Glucose + 3-Keto-beta-D-galactose (rxn03273, EC 3.2.1.23)
- H2O + 3-Ketolactose => D-Glucose + 3-Keto-beta-D-galactose (rxn42621, EC 3.2.1.23)
- H2O + 3-Ketolactose => D-Glucose + 3-dehydro-D-galactopyranose (rxn58724)